MNXR201334: reaction in the MetaNetX namespace

Reaction: benzoyl-CoA + H(+) + AMP = benzoyl-AMP + CoA
Mass and charge balanced.
Compounds:
- benzoyl-CoA (MNXM1363941; chebi:57369), C28H36N7O17P3S, charge -4, SMILES CC(C)(COP(=O)([O-])OP(=O)([O-])OC[C@H]1O[C@@H](N2C=NC3=C2N=CN=C3N)[C@H](O)[C@@H]1OP(=O)([O-])[O-])[C@@H](O)C(=O)NCCC(=O)NCCSC(=O)C1=CC=CC=C1
- H(+) (MNXM1; mnx:PROTON), H, charge 1, SMILES [H+]
- AMP (MNXM728294; chebi:456215), C10H12N5O7P, charge -2, SMILES NC1=NC=NC2=C1N=CN2[C@@H]1O[C@H](COP(=O)([O-])[O-])[C@@H](O)[C@H]1O
- benzoyl-AMP (MNXM37799; chebi:149705), C17H17N5O8P, charge -1, SMILES NC1=NC=NC2=C1N=CN2[C@@H]1O[C@H](COP(=O)([O-])OC(=O)C2=CC=CC=C2)[C@@H](O)[C@H]1O
- CoA (MNXM727276; chebi:57287), C21H32N7O16P3S, charge -4, SMILES CC(C)(COP(=O)([O-])OP(=O)([O-])OC[C@H]1O[C@@H](N2C=NC3=C2N=CN=C3N)[C@H](O)[C@@H]1OP(=O)([O-])[O-])[C@@H](O)C(=O)NCCC(=O)NCCS

The same reaction in each source database:
- Rhea 69807: benzoyl-AMP + CoA = benzoyl-CoA + AMP + H(+)
